Pathway figure: The possible signaling pathways regulated by YMGKI-1, through which to inhibit the EMT, stemness properties, and tumorigenicity of head and neck cancer initiating cells (HN-CICs)
Paper: Active Component of Antrodia cinnamomea Mycelia Targeting Head and Neck Cancer Initiating Cells through Exaggerated Autophagic Cell Death. Ching-Wen Chang, et al. Evid Based Complement Alternat Med. 2013;2013:946451. PMC3703405, F7
Candidate Homo sapiens genes, from OCR of the figure and alias matching: PTGS2, MTCO2P12, ALOX5, ERBB2, ITK, SLC22A3, PRKAA1, PRKAA2, PRKAB1, PRKAB2, PRKAG1, PRKAG2, PRKAG3, PIK3CA, PIK3CB, PIK3CD, PIK3CG, PIK3R3, PIK3R4, PIK3R5, PIK3R6, PIK3R1, PIK3R2, MTOR

Caption: Schematic of the possible signaling pathways regulated by YMGKI-1, through which to inhibit the EMT, stemness properties, and tumorigenicity of head and neck cancer initiating cells (HN-CICs). The HER2/PI3K/MAPK/mTOR signaling pathway plays an important role in self-renewal, survival, and malignancy of CICs. YMGKI-1 would directly or indirectly inhibit the HER2/PI3K/MAPK/mTOR pathway. Further, an YMGKI-1 analogue is predicted to be a potential inhibitor of cyclooxygenase-2 (COX-2) and 5-lipoxygenase (5-LOX) which are related to epithelial-mesenchymal transition (EMT) []. YMGKI-1 might also prevent cells from undergoing EMT to gain stem cell properties via inhibiting COX-2 or 5-LOX. (—) refers to known pathway; (- - -) refers to unknown relationship; (……) refers to prediction.
